Glycan: (Gal)3 (GalNAc)3 (Glc)1 (Cer)1
KEGG glycan G04995

Properties
* Mass: 1258.2 (Cer)
* Composition: (Gal)3 (GalNAc)3 (Glc)1 (Cer)1

Classification
* Lipids > SP  Sphingolipids > SP05 Neutral glycosphingolipids > SP0502 Galalpha1-4Galbeta1-4Glc- (Globo series)

Cross-references
* CCSD
* GlyTouCan: G69764PU
* LIPIDMAPS: LMSP0502AT00
* JCGGDB: JCGG-STR028808
* LipidBank: GSG1339
